L-fucose kinase (Fucokinase, Fuk, UniProt D3ZDZ7)

Organism: not recorded

Reactions catalysed
L-Fucose + Adenosine triphosphate => Fucose 1-phosphate + Adenosine diphosphate